SLC38A9 in nutrient sensing
The SLC-ome of membrane transport: From molecular discovery to
physiology and clinical applications. Gergely Gyimesi, et al. Physiol Rev. 2025 Sep 30;NA(NA). PMC7619124, F45

The figure illustrates the mTORC1 signaling pathway, which promotes anabolism and cell growth when active, and drives catabolism and autophagy when inhibited. Green highlights processes that activate mTORC1 and support growth, while red indicates steps leading to mTORC1 inhibition and induction of autophagy. The activity of GATOR2 is regulated primarily by two amino acids: leucine and arginine. These amino acids bind to Sestrin2 and CASTOR1, respectively. In the absence of leucine, Sestrin2 binds to and inhibits GATOR2 activity. This results in GATOR1 activation, Rag GTP hydrolysis, and mTORC1 inhibition. As shown in the figure, the presence of leucine disrupts the interaction between Sestrin2 and GATOR2. This leads to GATOR1 inhibition and mTORC1 activation (4). Similarly, arginine binds to CASTOR1, activating GATOR2 and mTORC1 signaling. LED, lysosomal export domain of GPR155. KICSTOR is a four-protein complex that anchors the GATOR1 complex to the lysosomal membrane, facilitating its function in inhibiting mTORC1 under nutrient-poor conditions (8). The nucleotide state of RagA/B controls the lysosomal association of GATOR in a manner that is competitively antagonized by the N-terminus of the amino acid transporter SLC38A9, which is shown here as “N” surrounded by a circle (23). Figure created de novo; elements of the conceptual framework are based on multiple sources, including (4), (8), (23) and (26)

Possible Homo sapiens genes, matched automatically to the figure's text: CASTOR1, GPR155, SLC38A9, RHEB, NPC1
